Organism: Shewanella loihica (strain ATCC BAA-1088 / PV-4)

Sub-pathway: 7,8-dihydroneopterin triphosphate from GTP
Step 1 of 1: GTP cyclohydrolase 1, gene folE (Shew_3486), UniProt A3QIQ4, EC 3.5.4.16
  GTP + H2O = 7,8-dihydroneopterin 3'-triphosphate + formate + H(+) [RHEA:17473]
  Evidence for the pathway: by sequence model

Pathway: 7,8-dihydroneopterin triphosphate biosynthesis (cofactor biosynthesis) in Shewanella loihica (strain ATCC BAA-1088 / PV-4).
